Dopamine receptors

Organism: Homo sapiens
Source: Reactome R-HSA-390651

Dopamine receptors play vital roles in processes such as the control of learning, motivation, fine motor control and modulation of neuroendocrine signaling (Giralt JA and Greengard P, 2004). Abnormalities in dopamine receptor signaling may lead to neuropsychiatric disorders such as Parkinson's disease and schizophrenia. Dopamine receptors are prominent in the CNS and the neurotransmitter dopamine is the primary endogenous ligand for these receptors. In humans, there are five distinct types of dopamine receptor, D1-D5. They are subdivided into two families; D1-like family (D1 and D5) which couple with the G protein alpha-s and are excitatory and D2-like family (D2,D3 and D4) which couple with the G protein alpha-i and are inhibitory (Kebabian JW and Calne DB, 1979).
Evidence (PubMed): 15148138, 215920

Part of: Amine ligand-binding receptors

Steps (the source gives no order):

Step 1: DRD2 binds DA
DRD2 [plasma membrane] + DA [extracellular region] => DRD2:DA [plasma membrane]
Dopamine receptor 2 (Grandy et al. 1989) is a member of the D2-like dopamine receptor family. Once activated, this receptor couple with the G protein alpha-i subtype which directly inhibits cAMP formation by inhibition of the enzyme adeylate cyclase.
Where:
  DA = dopaminium(1+)
  DRD2:DA = complex of DRD2, DA
Evidence (PubMed): 2532362

Step 2: DRD1,5 bind DA
DRD1,5 [plasma membrane] + DA [extracellular region] => DRD1,5:DA [plasma membrane]
Dopamine receptors 1 (Dearry A et al, 1990) and 5 (Sunahara RK et al, 1991) are members of the D1-like dopamine receptor family. Once activated, they couple to the G protein alpha-s subtype which can activate adenylate cyclase. This increases the intracellular concentration of cAMP, which, in neurons, is typically excitatory.
Where:
  DRD1,5 = any of DRD1, DRD5
  DRD1,5:DA = complex of DRD1,5, DA
Evidence (PubMed): 2144334, 1826762
Leads on, in another pathway, to: ADORA2B:Ade-Rib binds heterometric G-protein Gs (in ADORA2B mediated anti-inflammatory cytokines production); Liganded Gs-activating GPCRs bind inactive heterotrimeric Gs (in G alpha (s) signalling events)

Step 3: D2D3,4 bind to DA
DRD3,4 [plasma membrane] + DA [extracellular region] => DRD3,4:DA [plasma membrane]
Dopamine receptors 3 (Giros et al. 1990) and 4 (Van Tol et al. 1991) are members of the D2-like dopamine receptor family. Once activated, these receptors couple with the G protein alpha-i subtype which directly inhibits cAMP formation by inhibition of the enzyme adeylate cyclase.
Where:
  DRD3,4 = any of DRD3, DRD4
  DRD3,4:DA = complex of DRD3,4, DA
Evidence (PubMed): 2129115, 1840645
Leads on, in another pathway, to: Liganded Gi-activating GPCRs bind inactive heterotrimeric G-protein Gi (in G alpha (i) signalling events)

Step 4: DRD2 antagonist drugs bind to DRD2
DRD2 antagonists [extracellular region] + DRD2 [plasma membrane] => DRD2:DRD2 antagonists [plasma membrane]
Dopamine receptors are a class of G protein-coupled receptors (GPCR) that are prominent in the vertebrate central nervous system (CNS). The neurotransmitter dopamine is the primary endogenous ligand for dopamine receptors. Dopamine receptors are implicated in many neurological processes, including motivation, pleasure, cognition, memory, learning, and fine motor control, as well as modulation of neuroendocrine signaling. Abnormal dopamine receptor signaling and dopaminergic nerve function is implicated in several neuropsychiatric disorders. Dopamine receptors are common neurologic drug targets; antipsychotics are often dopamine receptor antagonists while psychostimulants are typically indirect agonists of dopamine receptors.
D2-like class dopamine receptors are coupled to Gαi/o and thus inhibits adenylate cyclase production. Unlike the D1-like class, D2-like receptors are found pre and post-synaptically. Receptor dysfunction is recognized as a core alteration in several neurological and psychiatric disorders, including Parkinson's disease (PD) and associated movement disorders, as well as, schizophrenia, bipolar disorder, attention deficit hyperactivity disorder (ADHD) and addiction (Seeman 2010, Boyd & Mailman 2012). All current antipsychotic drugs (APDs) have some degree of D2 antagonism as part of their pharmacological profile. A dopamine antagonist (antidopaminergic) is a type of drug which blocks dopamine receptors by receptor antagonism (Kapur et al. 2000, Seeman 2002). Carlsson & Lindqvist (1963) showed that chlorpromazine binds to postsynaptic dopamine receptors, and supported the hypothesis that symptoms of schizophrenia could be treated by blocking dopamine receptors in post-synaptic neurons. This revolutionized the treatment of psychiatric disorders. Most antipsychotics are dopamine antagonists, and as such they have found use in treating schizophrenia, bipolar disorder, and stimulant psychosis. Several other dopamine antagonists are antiemetics used in the treatment of nausea and vomiting (Boyd & Mailman 2012). Nearly 30% of patients with schizophrenia do not respond to antipsychotic treatment and the underlying neurobiological causes are unknown (Amato et al. 2019).
D2-APDs can be very broadly characterized as "typical/first generation" or "atypical/second generation" (Leucht et al. 2009). Typical antipsychotics were first developed in the 1950s and used to treat psychosis, in particular, schizophrenia) and also for the treatment of acute mania and agitation. Atypical antipsychotics were introduced after the 1970s and are used to treat schizophrenia or bipolar disorder. Atypicals are less likely than typicals to cause extrapyramidal motor control disabilities but they can still have severe side effects. It is debatable whether, as a class, typical or atypical antipsychotics are better so an individualised treatment approach is required (Bonham & Abbott 2008).
Typical D2-APDs include chlorpromazine, mesoridazine, promazine, Loxapine, perphenazine, flupentixol, fluphenazine, haloperidol, pimozide, prochlorperazine, trifluoperazine, benperidol, fluspirilene and thioridazine. Atypical D2-APDs include amisulpride, asenapine, aripiprazole, clozapine, blonanserin, cariprazine, iloperidone, olanzapine, quetiapine, risperidone, sertindole, sulpiride, ziprasidone, perospirone, pipotiazine, zotepine, terguride,
amisulpride and domperidone.
Where:
  DRD2 antagonists = any of ORG-5222, LY-170053, promazine, Eskazinyl®, R-6238, pipotiazine, ZM-204636, R-64766, sertindol, dironyl, AD 5423, CP-88059, HF-1854, perospirone, R-4584, zotepine, fluphenazine, amisulpride, loxapine, R-33812, RD 1403, NC-123, perphenazine, chlorpromazine, flupentixol, R-1625, aripiprazole, cariprazine
  ORG-5222 = asenapine [Guide to Pharmacology:22]
  LY-170053 = olanzapine [Guide to Pharmacology:47]
  promazine = promazine [Guide to Pharmacology:7281]
  Eskazinyl® = trifluoperazine [Guide to Pharmacology:214]
  R-6238 = pimozide [Guide to Pharmacology:90]
  pipotiazine = pipotiazine [Guide to Pharmacology:7557]
  ZM-204636 = quetiapine [Guide to Pharmacology:50]
  R-64766 = risperidone [Guide to Pharmacology:96]
  sertindol = sertindole [Guide to Pharmacology:98]
  dironyl = terguride [Guide to Pharmacology:56]
  AD 5423 = blonanserin [Guide to Pharmacology:7670]
  CP-88059 = ziprasidone [Guide to Pharmacology:59]
  HF-1854 = clozapine [Guide to Pharmacology:38]
  perospirone = perospirone [Guide to Pharmacology:7556]
  R-4584 = benperidol [Guide to Pharmacology:9215]
  zotepine = zotepine [Guide to Pharmacology:103]
  fluphenazine = fluphenazine [Guide to Pharmacology:204]
  amisulpride = amisulpride [Guide to Pharmacology:963]
  loxapine = loxapine [Guide to Pharmacology:205]
  R-33812 = domperidone [Guide to Pharmacology:965]
  RD 1403 = sulpiride [Guide to Pharmacology:5501]
  NC-123 = mesoridazine [Guide to Pharmacology:7227]
  perphenazine = perphenazine [Guide to Pharmacology:209]
  chlorpromazine = chlorpromazine [Guide to Pharmacology:83]
  flupentixol = flupentixol [Guide to Pharmacology:948]
  R-1625 = haloperidol [Guide to Pharmacology:86]
  aripiprazole = aripiprazole [Guide to Pharmacology:34]
  cariprazine = cariprazine [Guide to Pharmacology:7671]
  DRD2:DRD2 antagonists = complex of DRD2 antagonists, DRD2
Evidence (PubMed): 18664891, 19058842, 31214054, 11873706, 14060771, 10739409, 23129328, 20643630

Members (5): DRD1, DRD2, DRD3, DRD4, DRD5